L-ascorbate degradation V

Organisms with evidence: not recorded in this copy
Source: MetaCyc
The source copy stores no step order; order and directions below are inferred from shared metabolites.

Identifier: PWY-6959
Pathway class: L-Ascorbate Degradation
Expected taxonomic range: Bacteria; Viridiplantae
References: PMID 18708499, 16567629, 15862089, 15608627, 21846329, 10727845, 16659288

Summary:
General Background

L-ascorbate, also known as vitamin C, fulfils multiple essential roles in both plants and animals. Being a strong reducing agent, it functions as an antioxidant and a redox buffer. It is also a cofactor for several enzymes, which are involved in many important pathways, including collagen hydroxylation, carnitine biosynthesis, norepinephrine biosynthesis, and hormone and tyrosine metabolism. In plants L-ascorbate is also implicated in defense against pathogens and in control of plant growth and development. A significant proportion of a plant's ascorbate is found in the apoplast (the aqueous solution permeating the cell walls) [PMID 15608627].

Under aerobic conditions L-ascorbate is oxidized in cells to dehydroascorbate (via the radical monodehydroascorbate radical), which can be recycled back to ascorbate by the ascorbate glutathione cycle. However, once formed, dehydroascorbate can be further broken down in vivo by irreversible reactions, escaping the ascorbate glutathione cycle.

Several pathways for the irreversible catabolism of ascorbate have been described. Facultatively aerobic bacteria such as Escherichia coli and Klebsiella pneumoniae degrade L-ascorbate by different pathways under aerobic and anaerobic conditions (see L-ascorbate degradation II (bacterial, aerobic) and L-ascorbate degradation I (bacterial, anaerobic)). The anaerobic pathway begins with phosphorylation of ascorbate (mediated by a PTS-type transporter), while the aerobic pathway proceeds via 2,3-dioxo-L-gulonate. Both pathways produce D-xylulose 5-phosphate, a centeral metabolite that is fed into the pentose phosphate pathway [PMID 18708499].

Plants from the Vitaceae family (e.g. grapes) metabolize ascorbate to L-tartrate via the intermediates 2-keto-L-gulonate and L-idonate (see pathway L-ascorbate degradation IV). The tartrate skeleton is derived from carbons 1-4 of L-ascorbate, indicating a cleavage between carbons 4 and 5 [PMID 16567629].

The geraniaceous plant Pelargonium crispum metabolizes ascorbate to L-tartrate and oxalate via a different pathway, with L-threonate, rather than L-idonate, as an intermediate (see pathway L-ascorbate degradation III). In this case the tartrate skeleton is derived from carbons 3-6 of L-ascorbate, indicating a cleavage between carbons 2 and 3 [PMID 15862089]. Grapes are also known to accumulate oxalate [DeBolt04], and thus may be using both pathways to generate tartrate.

About This Pathway

2,3-dioxo-L-gulonate (DKG) is a well established degradation product of L-dehydro-ascorbate (DHA), although the pathway(s) it is involved in are not well characterized. A study of ascorbate degradation by human lens homogenates found that under non-oxidative conditions DHA was hydrolyzed to DKG, which was subsequently converted to oxalate and L-erythrulose [PMID 10727845]. These findings contradicted an earlier study of L-ascorbate degradation into oxalate in several plants, which found that DKG was a very poor substrate for oxalate production (although it is possible that the pathways differ among plants and animals) [PMID 16659288].

This pathway describes the findings of a careful study that evaluated the different chemical reactions involved in DHA catabolism in the plant apoplast [PMID 21846329]. The study determined that DHA is a branch point in ascorbate catabolism - under oxidative conditions it is oxidized to oxalate and its esters (see L-ascorbate degradation III), while under non-oxidative conditions it is hydrolyzed to DKG. The oxidation:hydrolysis ratio is determined by the concentration of reactive oxygen species.

Under non-enzymatic, non-oxidative conditions, DKG was formed slowly and converted to 2-carboxy-L-xylonolactone, which was reversibly de-lactonized to 2-carboxy-L-threo-pentonate [PMID 21846329]. There was little evidence for enzyme activity in the catabolism of DKG. The presence of either L-ascorbate or hydrogen peroxide supressed the formation of 2-carboxy-L-xylonolactone, suggesting that DKG was diverted under these conditions to competing oxidative pathways.

The fact that the pathway proceeds non-enzymatically suggests that it may occur in the apoplast of most, if not all plants.

Steps:
1. L-ascorbate + an oxidized unknown electron carrier => L-dehydro-ascorbate + a reduced unknown electron carrier (RXN-21402)
   enzyme: L-ascorbate oxidoreductase, gene not recorded
2. L-dehydro-ascorbate + H2O => 2,3-dioxo-L-gulonate (RXN-21400; spontaneous)
3. 2,3-dioxo-L-gulonate => 2-carboxy-L-xylonolactone (RXN-12870)
   enzyme: 2,3-dioxo-L-gulonate cyclase, gene not recorded
4. 2-carboxy-L-xylonolactone + H2O => 2-carboxy-L-threo-pentonate + H+ (RXN-12871)
   enzyme: 2-carboxy-L-lyxonolactone hydrolase, gene not recorded
5. 2-carboxy-L-threo-pentonate + H+ => L-lyxonate + CO2 (EC 4.1.1.-; RXN-21401)
   enzyme: 2-carboxy-L-lyxonate decarboxylase, gene not recorded
